Transcription factor: Ebf1 (early B cell factor 1)
Species: Mus musculus
Database: TRRUST v2
Content: regulatory links found by sentence-based text mining and checked by hand

Activated targets (5):
- Pparg (peroxisome proliferator activated receptor gamma): PMID 17060461
- Pax5 (paired box 5): PMID 10435576
- Cd79a (CD79A antigen (immunoglobulin-associated alpha)): PMID 12446773, 20385820
- Blk (Blk proto-oncogene, Src family tyrosine kinase): PMID 14594818
- Omp (olfactory marker protein): PMID 8474458, 9579406

Repressed targets (1):
- Zfp423 (zinc finger protein 423): PMID 23209378

Targets reported both ways (1):
- Zfp521 (zinc finger protein 521): PMID 18338816, 23209378

Targets, direction not stated (2):
- Tac4 (tachykinin 4): PMID 20965576
- Igll1 (immunoglobulin lambda-like polypeptide 1): PMID 12748286
